Organism: Homo sapiens
Source: CancerGeneCensus, mutation type

Members (3):
- PRDM2, SIRPA, SOCS1

Category: F;O